Organism: Oryza sativa subsp. japonica (Rice)

Sub-pathway: 7,8-diaminononanoate from 8-amino-7-oxononanoate (SAM route)
Step 1 of 1: Bifunctional dethiobiotin synthetase/7,8-diamino-pelargonic acid aminotransferase, mitochondrial, gene BIO3-BIO1 (Os08g0245400), UniProt Q6ZKV8, EC 6.3.3.3, 2.6.1.62
  (7R,8S)-7,8-diammoniononanoate + CO2 + ATP = (4R,5S)-dethiobiotin + ADP + phosphate + 3 H(+) [RHEA:15805]
  (8S)-8-amino-7-oxononanoate + S-adenosyl-L-methionine = S-adenosyl-4-methylsulfanyl-2-oxobutanoate + (7R,8S)-7,8-diammoniononanoate [RHEA:16861]
  Cofactors: Mg(2+), pyridoxal 5'-phosphate
  Location: Mitochondrion

Sub-pathway: biotin from 7,8-diaminononanoate
Step 1 of 2: Bifunctional dethiobiotin synthetase/7,8-diamino-pelargonic acid aminotransferase, mitochondrial, gene BIO3-BIO1 (Os08g0245400), UniProt Q6ZKV8, EC 6.3.3.3, 2.6.1.62
  (7R,8S)-7,8-diammoniononanoate + CO2 + ATP = (4R,5S)-dethiobiotin + ADP + phosphate + 3 H(+) [RHEA:15805]
  (8S)-8-amino-7-oxononanoate + S-adenosyl-L-methionine = S-adenosyl-4-methylsulfanyl-2-oxobutanoate + (7R,8S)-7,8-diammoniononanoate [RHEA:16861]
  Cofactors: Mg(2+), pyridoxal 5'-phosphate
  Location: Mitochondrion

Pathway: biotin biosynthesis (cofactor biosynthesis) in Oryza sativa subsp. japonica (Rice).
